Regulon: ManR regulon
Species: Thermotoga maritima MSB8
Database: RegPrecise 3
Biological process: Mannan and beta-mannosides utilization
Effector: Mannose
Regulator family: ROK
Regulator locus tag: TM1224
Regulog: ManR - Thermotogales
Regulator type: Transcription factor
Regulation mode: repressor
Size: 11 genes in 2 operons
Method: comparative genomics reconstruction; positions are relative to the first gene's start codon

Regulated operons:
Operon manB-manD-manC-manR
  Site: AAATAAGTAAAGTTTACTAATTA at -38 (score 7.5)
  manB (TM1227): Endo-1,4-beta-mannosidase
  manD (TM1226): Mannoside ABC transport system, sugar-binding protein
  manC (TM1225): Predicted mannobiose phosphorylase
  manR (TM1224): Mannose-responsive regulator of mannose and mannoside utilization, ROK family
Operon mtpE-mtpF-mtpG-mtpK-mtpL-cel5A-cel5B
  Sites: GAATAATTACTCTTCACTTCGTT at -120 (score 4.5); TTATTAGTAAGTGTTATTTATTA at -50 (score 5.1)
  mtpE (TM1746): Beta-mannan and fructose induced hypothetical ABC transporter, periplasmic oligopeptide-binding protein
  mtpF (TM1747): Beta-mannan and fructose induced hypothetical ABC transporter, permease protein 1
  mtpG (TM1748): Beta-mannan and fructose induced hypothetical ABC transporter, permease protein 2
  mtpK (TM1749): Beta-mannan and fructose induced hypothetical ABC transporter, ATP-binding protein 1
  mtpL (TM1750): Beta-mannan and fructose induced hypothetical ABC transporter, ATP-binding protein 2
  cel5A (TM1751): Endoglucanase (EC 3.2.1.4)
  cel5B (TM1752): Endo-mannanase (EC 3.2.1.78)
